Enterobactin biosynthesis in Salmonella paratyphi B (strain ATCC BAA-1250 / SPB7)

Class: Siderophore biosynthesis

Member: Proofreading thioesterase EntH, gene entH (SPAB_02964), UniProt A9MVB6, EC 3.1.2.-
  Location: Cytoplasm
  Function: Required for optimal enterobactin synthesis. Acts as a proofreading enzyme that prevents EntB misacylation by hydrolyzing the thioester bound existing between EntB and wrongly charged molecules.
  Evidence for the pathway: by sequence model
